Retinoid chemical structures (a) and RA signaling pathway (b)
Advances and challenges in retinoid delivery systems in regenerative and therapeutic medicine. Raquel Ferreira, et al. Nat Commun. 2020;11:4265. PMC7450074, F2

Retinoid chemical structures (a) and RA signaling pathway (b). Blood-circulating retinol is internalized through membrane transporter and receptor stimulated by retinoic acid 6 (STRA6) and converted into all-trans retinoic acid (RA), which binds to cellular retinoic acid-binding protein type 2 for signaling in the nucleus. RA triggers gene transcription by binding to RA receptors (RAR) and to the retinoid X receptor (RXR). In the presence of the ligand, RAR and RXR heterodimerize on retinoic acid-response element (RARE) sequences located in promoter regions inducing the transcription of target genes. Of note, RXR may also homodimerize and trigger gene transcription (not depicted in the illustration). RA signaling may also occur via activation of receptors associated with lipid rafts located on the cell surface, which trigger transcriptional activation of target genes by histone and receptor phosphorylation in the cell nucleus. ADH alcohol dehydrogenase, CRBP cellular retinol-binding protein 1, CYP26 cytochrome P450 family 26, Gαq Gq protein alpha subunit, MAPK mitogen activated protein kinases, P phosphorylation, RALDH retinaldehyde dehydrogenase, RBP4 retinol-binding protein 4, RDH retinol dehydrogenase.
